The molecular metchanisms of natural polyphenols effects on metastasis
Molecular Mechanisms and Metabolomics of Natural Polyphenols Interfering with Breast Cancer Metastasis. Yingqian Ci, et al. Molecules. 2016 Dec;21(12):1634. PMC6273039, F4

Model for the molecular metchanisms of natural polyphenols effects on metastasis. (A) General schematic representation of signalling pathway that regulate MMP-2 and MMP-9 expression, VEGF gene and NF-κB; (B) The proteins that promote cell-cell contact and mesenchymal markers during EMT.

Text mining of the figure suggests these Homo sapiens genes: GRAP, PDK1, MTOR, CDH1, CDH2
